A lipid-related gene of Homo sapiens (LIPID MAPS Proteome Database).

EC Number: 3.1.1.4
Summary: This gene encodes a protein that belongs to the secreted phospholipase A2 family, whose members include the bee venom enzyme. The encoded enzyme functions in lipid metabolism and catalyzes the calcium-dependent hydrolysis of the sn-2 acyl bond of phospholipids to release arachidonic acid and lysophospholipids. This enzyme acts as a negative regulator of ciliogenesis, and may play a role in cancer development by stimulating tumor cell growth and angiogenesis. This gene is associated with oxidative stress, and polymorphisms in this gene are linked to risk for Alzheimer's disease. [provided by RefSeq, Apr 2014]
Catalytic Activity: Phosphatidylcholine + H(2)O = 1- acylglycerophosphocholine + a carboxylate. {ECO
Cofactor: Name=Ca(2+); Xref=ChEBI
Enzyme Regulation: Arachidonic acid release is markedly increased by glypican, a glycosylphosphatidylinositol-anchored heparan sulfate proteoglycan.
Function: PA2 catalyzes the calcium-dependent hydrolysis of the 2- acyl groups in 3-sn-phosphoglycerides. Shows an 11-fold preference for phosphatidylglycerol over phosphatidylcholine (PC). Preferential cleavage: 1-palmitoyl-2-linoleoyl- phosphatidylethanolamine (PE) > 1-palmitoyl-2-linoleoyl-PC > 1- palmitoyl-2-arachidonoyl-PC > 1-palmitoyl-2-arachidonoyl-PE. Plays a role in ciliogenesis. {ECO
Induction: By IL1B/interleukin-1 beta and TNF in microvascular endothelial cells (at protein level).
Ptm: In several cell types, the N- and C-termini are cleaved off.
Ptm: N-glycosylation does not affect the catalytic activity, but is required for proper secretion. A nonglycosylated form was observed in several cell types.
Similarity: Belongs to the phospholipase A2 family.
Subcellular Location: Secreted. Cell membrane. Cytoplasm, cytoskeleton, microtubule organizing center, centrosome, centriole.
Tissue Specificity: Expressed in kidney, heart, liver, and skeletal muscle. Also present in placenta and peripheral blood leukocytes. Not detected in brain, colon, thymus, spleen and small intestine. In lung, expressed in bronchial epithelial cells and alveolar macrophages, but scarcely detected in alveolar epithelium, arterial walls and interstitial fibroblasts (at protein level). In joints of osteoarthritis and rheumatoid arthritis, expressed in endothelial cells (at protein level). In normal heart, detected in some vessels. In myocardial tissues with acute infarction, expressed in vascular endothelial cells adjacent to cardiomyocytes and those in lesions with granulation. Expression in cardiomyocytes is scarce (at protein level). In uterus, breast and colon cancers, detected in tumor cells and neighboring microvascular endothelium, but not in normal glandular tissues (at protein level).
KEGG pathways: Fat digestion and absorption; Pancreatic secretion; Ras signaling pathway; Vascular smooth muscle contraction
GO function: calcium ion binding (IEA); calcium-dependent phospholipase A2 activity (TAS)
GO process: acrosome assembly (IEA); cilium morphogenesis (IMP); glycerophospholipid biosynthetic process (TAS); lipid catabolic process (IEA); lipoxygenase pathway (IEA); mast cell degranulation (IEA); phosphatidylcholine acyl-chain remodeling (TAS); phosphatidylethanolamine acyl-chain remodeling (TAS); phosphatidylglycerol acyl-chain remodeling (TAS); phospholipid metabolic process (TAS); small molecule metabolic process (TAS); sperm axoneme assembly (IEA)
GO component: centriole (IDA); extracellular region (TAS); extracellular space (TAS); mast cell granule (IEA); plasma membrane (IEA)
Domains: Phospholipase A2; Phospholipase A2 domain; Phospholipase A2, active site

Name of this entry: PLA2G3, phospholipase A2, group III (Homo sapiens).